A drug

[Properties]
  Formula: C23H26N4O3
  Exact mass: 406.2005
  Mol weight: 406.48

[Efficacy]
  Antineoplastic, Phosphatidylinositol 3-kinase inhibitor, mTOR inhibitor

[Targets]
  PIK3C
  MTOR

[Pathways of the targets]
  mTOR signaling pathway (hsa04150)
  PI3K-Akt signaling pathway (hsa04151)
  Pathways in cancer (hsa05200)

[Class]
  Antineoplastic
  DG03139  PI3K inhibitor

This drug is Samotolisib (USAN).
KEGG drug D11501

[Classification]
  Drug groups > Antineoplastic > DG03139  PI3K inhibitor
  Target-based classification of drugs > Protein kinases > Serine/threonine kinases > Other > MTOR
  Target-based classification of drugs > Enzymes > Transferases (EC2) > Phosphotransferase > PIK3C

[Cross-references]
  CAS: 1386874-06-1
  PubChem: 384585477
